Organism: Homo sapiens
EC: 3.6.4.13
Specific function: Putative ATP-dependent RNA helicase.
Domains: DUF4217 (PF13959)

Associated metabolites
Adenosine triphosphate; Water; ADP; Phosphate

Gene Ontology
Molecular function: RNA helicase activity; ATP-dependent helicase activity; RNA binding; ATP binding

Protein: Probable ATP-dependent RNA helicase DDX10 (gene DDX10, UniProt Q13206, HMDBP11658, locus 11q22-q23); also called DEAD box protein 10